Text mining of the figure suggests these Homo sapiens genes: ENDO1, COMT, CAD

Caption: Metabolic pathways related to cell-wall formation. The metabolites are presented in gray boxes; arrows represent enzymatic reactions. Colored bars next to arrows indicate relative expression ratios of the corresponding gene in the different tissue samples. (A) Selected steps in the carbohydrate metabolic pathway important for the formation of cell-wall components. Genes included (with accession nos. in parentheses) EC3.1.1.11 (AI164340, AI164970, AI165089), EC4.2.2.2 (AI163756, AI162298, AI162963), EC3.2.1.15 (AI163516, AI164358), EC3.2.1.37 (AI164515, AI162157, AI163643), EC2.4.1.15 (AI163996), EC1.1.1.22 (AI163328, AI162135, AI166238), EC2.4.1.13 (AI162073, AI163591), EC3.1.3.24 (AI165881), EC3.2.1.20 (AI163888), EC2.7.7.9 (AI16198), EC2.4.1.12 (AI163338, AI164546, AI162632), EC3.2.1.4 (AI164537, AI162370), EC3.2.1.21 (AI162064, AI161473), EC5.4.2.2 (AI162727, AI165714), EC2.4.1.34 (AI164628), EC3.2.1.39 (AI162475, AI164898), EC2.7.1.4 (AI162647), EC5.4.2.8 (AI162548), EC2.7.7.13 (AI165373), EC3.2.1.78 (AI162354), EC2.4.1.- (AI161536, AI161661), and EC3.1.3.25 (AI162400, AI165680). (B) Metabolic pathway for lignin biosynthesis; included genes EC4.1.1.28 (AI161926), phenylalanine ammonia-lyase (PAL) EC4.3.1.5 (AI166034), EC3.2.1.21 (AI163643), cinnamate 4-hydroxylase (C4H) EC1.14.13.11 (AI164016, AI164359), caffeate O-methyltransferase (COMT) EC2.1.1.68 (AI162318), ferulate 5-hydroxylase (F5H) EC1.14.13.- (AI166206), 4-coumarate:CoA ligase (4CL) EC6.2.1.12 (AI163594 and AI162611), caffeoyl CoA O-methyltransferase (CCoAOMT) EC2.1.1.104 (AI165013, AI165215), EC1.14.11.9 (AI163786), cinnamoyl-CoA reductase (CCR) EC1.2.1.44 (AI163319), cinnamyl alcohol dehydrogenase (CAD) EC1.1.1.195 (AI165107, AI161452, AI164048, AI164606), Peroxidases AI163015 and AI163276, Laccase EC1.10.3.2 (AI165655 and AI165982), Dirigent-like (AI163758).
Paper: A transcriptional roadmap to wood formation. Magnus Hertzberg, et al. Proc Natl Acad Sci U S A. 2001 Dec 4;98(25):14732-14737. PMC64750, F4
Pathway figure: Metabolic pathways related to cell-wall formation
